Possible Homo sapiens genes, matched automatically to the figure's text: BAX, LPO, CAT
Possible Mus musculus genes, matched automatically to the figure's text: Bax, Lpo, Cat, ao

Caption: R2-viniferin apoptosis and inflammation-suppression mechanisms. R2-viniferin causes an increase in intracellular reactive oxygen species (ROS), thereby inhibiting the p38/ERK MAPK signaling pathway, arrests the cell cycle in G2/M and elevates the ratio of Bax/Bcl-2 proteins, predictive of apoptosis. Furthermore, the bioactive compound can also aid in lowering the level of pro-inflammatory cytokines, such as TNFα and IL-6. Abbreviations: ROS, Reactive oxygen species; MAPK, Mitogen-activated protein kinase; ERK, Extracellular signal-regulated kinase; JNK, Jun N-terminal Kinase; GSH, Glutathione; LPO, Lipid peroxides; GPx, Glutathione Peroxidase; SOD, Superoxide dismutase; CAT, Catalase; c-Myc, Cellular Homologue of Avian Myelocytomatosis Virus; NF-kB, Nuclear factor kappa B; TNFα, Tumor necrosis factor alpha; IL-6, Interleukin 6; Bcl-2, B-cell lymphoma-2; Cyt-c, Cytochrome complex; Bax, Bcl-2-associated X Protein.
Paper: Chemistry, Biosynthesis and Pharmacology of Viniferin: Potential Resveratrol-Derived Molecules for New Drug Discovery, Development and Therapy. Shivkanya Fuloria, et al. Molecules. 2022 Aug;27(16):5072. PMC9414909, F4
Pathway figure: Chemistry, Biosynthesis and Pharmacology of Viniferin: Potential Resveratrol-Derived Molecules for New Drug Discovery, Development and Therapy
